cortivazol
Homo sapiens, Comparative Toxicogenomics Database, MeSH C005924

Interactions in context:
- cortivazol binds to and results in increased activity of NR3C1 protein (PMID 15677712)
